Organism: Homo sapiens
Source: miRTarBase
Content: experimentally tested microRNA to target interactions; genes are those of the organism named

Weak evidence from HITS-CLIP, PMID 19536157 (2):
- FSTL3 (follistatin like 3)
- GRID1 (glutamate ionotropic receptor delta type subunit 1)

Weak evidence from HITS-CLIP, PMID 22927820 (1):
PKD1

Weak evidence from HITS-CLIP, PMID 23313552 (1):
GOLGA3

Weak evidence from HITS-CLIP, PMID 23824327 (4):
- ALDOC (aldolase, fructose-bisphosphate C)
- CCDC121 (coiled-coil domain containing 121)
- KANK4 (KN motif and ankyrin repeat domains 4)
- PTDSS2 (phosphatidylserine synthase 2)

Weak evidence from PAR-CLIP, PMID 20371350 (5):
LIPG, NF2, PLAGL2, SOX4, TOB2

Weak evidence from PAR-CLIP, PMID 21572407 (3):
HBP1, RAF1, STAMBP

Weak evidence from PAR-CLIP, PMID 22100165 (1):
- MLLT11 (MLLT11 transcription factor 7 cofactor)

Weak evidence from PAR-CLIP, PMID 23446348 (4):
GIGYF1, POLR3G, ANKRD52, MCM7

Weak evidence from PAR-CLIP, PMID 23592263 (17):
ANKRD13B, ANKRD42, BANP, BARHL1, FSCN1, GJB1, IDS, KCTD15, LMBR1L, MKNK2, MTRF1L, PHB2, RPS6KA4, SEMA3F, SYNGR2, TMEM91, UBQLN4

Weak evidence from PAR-CLIP, PMID 23708386 (1):
- MEF2D (myocyte enhancer factor 2D)

Weak evidence from PAR-CLIP, PMID 24398324 (2):
- SLC5A6 (solute carrier family 5 member 6)
- MAPK1 (mitogen-activated protein kinase 1)

Weak evidence from PAR-CLIP, PMID 26701625 (30):
AGAP1, AP1B1, APOBEC3C, ASB16, DLG5, EHD2, FOXJ2, HSD3B7, INTS3, KMT2A, KMT2B, LMNB2, NCEH1, NCOR2, NECTIN1, NFIC, NIBAN2, PKM, PRRC2B, PTPA, RNF40, SEC22C, SF1, SLC25A22, SLC7A5,
SPRY4, STIP1, TMEM127, TRAF7, ZC3H7B

Weak evidence from PAR-CLIP, PMID 27292025 (3):
MYBL2, TMEM184B, VHLL

microRNA: hsa-miR-6813-5p
